MGST2 (Microsomal glutathione S-transferase 2, Q99735), Homo sapiens

Lipid metabolism enzyme curated in SwissLipids (SLP:000001464). Curated reactions: 1.

- (5S)-hydroperoxy-(6E,8Z,11Z,14Z)-eicosatetraenoate + 2 glutathione => (5S,6E,8Z,11Z,14Z)-5-hydroxyicosa-6,8,11,14-tetraenoate + H2O + glutathione disulfide [RHEA:48621]